MNXR102256: Steroid 17Alpha-Monooxygenase

Reaction: H(+) + progesterone + O2 + NADPH = NADP(+) + 17alpha-hydroxyprogesterone + H2O
Mass and charge balanced.
Compounds:
- H(+) (MNXM1; mnx:PROTON), H, charge 1, SMILES [H+]
- progesterone (MNXM730474; chebi:17026), C21H30O2, charge 0, SMILES CC(=O)[C@H]1CC[C@H]2[C@@H]3CCC4=CC(=O)CC[C@]4(C)[C@H]3CC[C@]12C
- O2 (MNXM735438; chebi:15379), O2, charge 0, SMILES O=O
- NADPH (MNXM738702; chebi:57783), C21H26N7O17P3, charge -4, SMILES NC(=O)C1=CN([C@@H]2O[C@H](COP(=O)([O-])OP(=O)([O-])OC[C@H]3O[C@@H](N4C=NC5=C4N=CN=C5N)[C@H](OP(=O)([O-])[O-])[C@@H]3O)[C@@H](O)[C@H]2O)C=CC1
- NADP(+) (MNXM5; chebi:58349), C21H25N7O17P3, charge -3, SMILES NC(=O)C1=CC=C[N+]([C@@H]2O[C@H](COP(=O)([O-])OP(=O)([O-])OC[C@H]3O[C@@H](N4C=NC5=C4N=CN=C5N)[C@H](OP(=O)([O-])[O-])[C@@H]3O)[C@@H](O)[C@H]2O)=C1
- 17alpha-hydroxyprogesterone (MNXM730450; chebi:17252), C21H30O3, charge 0, SMILES CC(=O)[C@@]1(O)CC[C@H]2[C@@H]3CCC4=CC(=O)CC[C@]4(C)[C@H]3CC[C@@]21C
- H2O (WATER; mnx:WATER), H2O, charge 0, SMILES [H]O[H]
EC numbers: 1.14.14.19 (steroid 17alpha-monooxygenase); 1.14.14.25 (cholesterol 24-hydroxylase); 1.14.99.9 (Transferred entry: 1.14.14.19)

The same reaction in each source database:
- BiGG HMR_1981 (Steroid 17Alpha-Monooxygenase): H2O H2O + Nicotinamide adenine dinucleotide phosphate + 17alpha-Hydroxyprogesterone = H+ + Nicotinamide adenine dinucleotide phosphate - reduced + O2 O2 + Prgstrn c
- BiGG P45017A3r (Cytochrome P450 17A1): H2O H2O + Nicotinamide adenine dinucleotide phosphate + 17alpha-Hydroxyprogesterone = H+ + Nicotinamide adenine dinucleotide phosphate - reduced + O2 O2 + Prgstrn c
- SABIO-RK 7671: H+ + NADPH + O2 + Progesterone = H2O + NADP+ + 17alpha-Hydroxyprogesterone
- ModelSEED rxn26984 (progesterone 17-hydroxylase; RXN66-355.c): NADPH + O2 + H+ + Progesterone = H2O + NADP + 17alpha-Hydroxyprogesterone
- VMH HMR_1981: O2 + h + Nicotinamide adenine dinucleotide phosphate - reduced + progesterone => Water + Nicotinamide adenine dinucleotide phosphate + 17alpha-hydroxyprogesterone
- VMH P45017A3r: O2 + h + Nicotinamide adenine dinucleotide phosphate - reduced + progesterone => Water + Nicotinamide adenine dinucleotide phosphate + 17alpha-hydroxyprogesterone
